asic4a (ZFIN:ZDB-GENE-040513-5)
GO-CAM causal activity model. Organism: Danio rerio.

Annotated activities:
- asic4a has ligand-gated sodium channel activity [PMID 17686779]
- asic4a has monoatomic cation channel activity [PMID 17686779]
Other statements:
- asic4a (located in plasma membrane) [PMID 14970195]